Curated chemical-gene interactions, Comparative Toxicogenomics Database
Organism: Oryctolagus cuniculus

The compound results in decreased activity of protein:
- GNMT (PMID 15181470)

Compound: Adenosine (MeSH D000241)
